# Prostaglandin A2 <=> Prostaglandin C2
KEGG reaction R05056

[Equation]
Prostaglandin A2 <=> Prostaglandin C2

[Compounds]
Prostaglandin A2 (C05953, C20H30O4)
Prostaglandin C2 (C05955, C20H30O4)

[Substrate-product pairs]
Prostaglandin A2 / Prostaglandin C2 (RC01177)

[Pathways]
Arachidonic acid metabolism (map00590)
Metabolic pathways (map01100)
